# CENPS
Organism: Homo sapiens
Identifier: Q8N2Z9
Protein name: Centromere protein S

Regulation collected from pathway and interaction resources:
FANCM (Fanconi anemia group M protein) activates CENPS [HINT, SPIKE; PMID 20347428, 20347429, 22510687, 23886707, 33961781]
Signalling regulators without a cited paper, each activates CENPS: BUB1 [PhosphoNetworks, Wang]; CDK4, FGFR2, NEK3, WEE1 [Wang]
ESR2 (Estrogen receptor beta) regulates transcription of CENPS [PAZAR; PMID 21235772]
SMARCA4 (SWI/SNF-related matrix-associated actin-dependent regulator of chromatin subfamily A member 4) regulates transcription of CENPS [PAZAR; PMID 19505939]
Binding partners, no direction known: CENPX [HINT, IntAct, Lit-BM-17; PMID 20347428, 20347429, 22304917, 22510687, 23886707, 24390579, 24522885, 24699063, 33961781, 35420891, 36085283]

Intercellular roles and location: intracellular